LEO1: innate immunity interactions
Curated in InnateDB. Organism: Homo sapiens.

LEO1 physically associates with EIF4EBP3 promoter (physical association; EIF4EBP3 DNA). chromatin immunoprecipitation assay, epithelial cell, embryonic kidney cell line, PMID 22297294